Glycine biosynthesis in Rickettsia felis (strain ATCC VR-1525 / URRWXCal2) (Rickettsia azadi)

Class: Amino-acid biosynthesis

Sub-pathway: glycine from L-serine
Step 1 of 1: Serine hydroxymethyltransferase, gene glyA (RF_1188), UniProt Q4UK96, EC 2.1.2.1
  (6R)-5,10-methylene-5,6,7,8-tetrahydrofolate + glycine + H2O = (6S)-5,6,7,8-tetrahydrofolate + L-serine [RHEA:15481]
  Cofactors: pyridoxal 5'-phosphate
  Location: Cytoplasm
  Evidence for the pathway: by sequence model
